A scenario is the conversion of a defined substrate into a defined product. Each reaction list is pooled over the scenarios named above it and their alternative paths, so a single conversion may use only some of its reactions.

Scenarios: AcetylCoA to Pyruvate; Pyruvate to AcetylCoA
  CO2 + Acetyl-CoA + H+ + 2 Reducedferredoxin <=> CoA + Pyruvate + 2 Oxidizedferredoxin (EC 1.2.7.-, 1.2.7.1)

Name of this SEED subsystem: Pyruvate:ferredoxin oxidoreductase